# PTK6
Type: protein
Organism: Homo sapiens
Identifier: Q13882
Protein name: Protein-tyrosine kinase 6

Targets:
- PTK6 up-regulates AKT (protein family) by phosphorylation at Tyr315, Tyr326. PMID 15994200, PMID 20606012
- PTK6 up-regulates AKT1 by phosphorylation at Tyr315, Tyr326. PMID 15994200, PMID 20606012
- PTK6 up-regulates the activity of ARAP1 by phosphorylation at Tyr231. PMID 20554524
- PTK6 up-regulates ARHGAP5 by phosphorylation at Tyr1109. PMID 18829532
- PTK6 up-regulates the activity of BCAR1 by phosphorylation at Tyr165. PMID 22084245
- PTK6 up-regulates BCAR1 by phosphorylation at Tyr664. PMID 22084245
- PTK6 up-regulates the activity of CNTNAP1 by phosphorylation. PMID 18829532
- PTK6 up-regulates the activity of EPS8 by phosphorylation at Tyr535, Tyr498, Tyr525. PMID 28214294, PMID 27738316
- PTK6 up-regulates KHDRBS1 by phosphorylation. PMID 10913193
- PTK6 up-regulates the activity of PTK2 by phosphorylation at Tyr861. PMID 23027128
- PTK6 up-regulates PTK6 by phosphorylation at Tyr342. PMID 12121988
- PTK6 up-regulates the activity of PTK6 by phosphorylation at Tyr447. PMID 12121988
- PTK6 up-regulates the activity of PXN by phosphorylation. PMID 33391524
- PTK6 up-regulates the activity of STAP2 by phosphorylation at Tyr250. PMID 19393627
- PTK6 up-regulates STAP2 by phosphorylation. PMID 10980601
- PTK6 up-regulates the activity of STAT3 by phosphorylation at Tyr705. PMID 26247733
- PTK6 up-regulates STAT5B by phosphorylation at Tyr699. PMID 17997837
- PTK6 down-regulates the activity of CBL by phosphorylation. PMID 23352614
- PTK6 down-regulates the activity of CDC73 by phosphorylation. PMID 27650679
- PTK6 down-regulates the quantity of CTNNB1 by phosphorylation at Tyr64, Tyr142, Tyr331, Tyr333. PMID 20026641
- PTK6 down-regulates the activity of DOK1 by phosphorylation at Tyr362. PMID 24523872
- PTK6 down-regulates the activity of SFPQ by phosphorylation. PMID 19439179
- PTK6 acts, with unknown effect, on KHDRBS1 by phosphorylation at Tyr435, Tyr440, Tyr443. PMID 16179349